Compound: D-Glucuronyl-N-acetyl-1,3-beta-D-galactosaminylproteoglycan
KEGG compound C04800
Also called: [Protein]-3-O-(beta-D-GlcA-(1->3)-beta-D-GalNAc-(1->4)-beta-D-GlcA-(1->3)-beta-D-Gal-(1->3)-beta-D-Gal-(1->4)-beta-D-Xyl)-L-serine

[Properties]
  Formula: C41H63N3O34R2

[Reactions]
  UDP-N-acetyl-D-galactosamine + D-Glucuronyl-N-acetyl-1,3-beta-D-galactosaminylproteoglycan <=> UDP + N-Acetyl-beta-D-galactosaminyl-1,4-beta-D-glucuronyl-N-acetyl-1,3-beta-D-galactosaminylproteoglycan (R04603, EC 2.4.1.175)

[Comment]
  Generic compound in reaction hierarchy

[Cross-references]
  PubChem: 7362
  ChEBI: 21020
